Organism: Homo sapiens
Source: miRTarBase
Content: experimentally tested microRNA to target interactions; genes are those of the organism named

Weak evidence from HITS-CLIP, PMID 19536157 (2):
AR, MAZ

Weak evidence from HITS-CLIP, PMID 21572407 (2):
- PPP1R16B (protein phosphatase 1 regulatory subunit 16B)
- SLC35F6 (solute carrier family 35 member F6)

Weak evidence from HITS-CLIP, PMID 22927820 (1):
PPID

Weak evidence from HITS-CLIP, PMID 23313552 (14):
C3orf36, CAMKK2, CHST2, FGF14, FHL2, GLRA3, LHFPL6, MGRN1, NHSL2, NRXN1, P3H2, RABGEF1, SLC43A3, SRD5A3

Weak evidence from HITS-CLIP, PMID 23824327 (16):
- SLC22A6 (solute carrier family 22 member 6)
- RPSA2 (ribosomal protein SA 2)
- TTLL7 (tubulin tyrosine ligase like 7)
- UNC13A (unc-13 homolog A)
- NKAPL (NFKB activating protein like)
- STC2 (stanniocalcin 2)
- OCIAD2 (OCIA domain containing 2)
- NLK (nemo like kinase)
- CASS4 (Cas scaffold protein family member 4)
- SEMA6A (semaphorin 6A)
- IKBKE-AS1 (IKBKE antisense RNA 1)
- C15orf61 (chromosome 15 open reading frame 61)
- GLYR1 (glyoxylate reductase 1 homolog)
- GABRB2 (gamma-aminobutyric acid type A receptor subunit beta2)
- TGFA (transforming growth factor alpha)
- TNFAIP8 (TNF alpha induced protein 8)

Weak evidence from HITS-CLIP, PMID 24906430 (26):
MITF, CLIC6, HPS3, CNTF, PPP2R1B, SBK1, HS6ST3, TSC22D2, CDH12, INVS, EP300, PPY, GFRA1, GIMAP1, TGFBR2, SATB1, SPN, SYNPO, BTBD9, JAKMIP2, CHST11, ADAT2, ONECUT3, CD93, ZEB1,
ZNF860

Weak evidence from HITS-CLIP, PMID 27418678 (23):
APBA1 ZNF738 TNR GLRA2 KCNB1 SERINC1 PLAAT3 PNP DNAJC10 SSX2 ZC3H12D COA7 RUNX1T1 ERVMER34-1 OXTR FBRSL1 UBLCP1 SLC2A12 EFNB1 KCNK10 PLXDC2 SSX2B ST18

Weak evidence from PAR-CLIP, HITS-CLIP, PMID 21572407 (1):
TMEM47

Weak evidence from PAR-CLIP, PMID 20371350 (14):
BRWD3 URGCP-MRPS24 CASZ1 FZD5 DMD NHS ZNF487 NCAN SIGMAR1 ZNF655 FLVCR1 CTSE CRK SHH

Weak evidence from PAR-CLIP, PMID 21572407 (19):
FGFRL1, GPBP1L1, VSNL1, KATNAL1, VAMP4, PPP3CB, CBX1, PLP1, RNF138, KIF23, AKIRIN1, MYLK3, AMER1, RHOC, CDKN1A, EDA2R, SNAP29, FBXL20, BLOC1S6

Weak evidence from PAR-CLIP, PMID 22012620 (6):
- PFN1 (profilin 1)
- ELOVL6 (ELOVL fatty acid elongase 6)
- CLOCK (clock circadian regulator)
- EZR (ezrin)
- ARHGAP35 (Rho GTPase activating protein 35)
- PORCN (porcupine O-acyltransferase)

Weak evidence from PAR-CLIP, PMID 22100165 (4):
ABHD15, CCDC88C, DUSP16, SORCS2

Weak evidence from PAR-CLIP, PMID 23446348 (12):
- ARID3B (AT-rich interaction domain 3B)
- CHAF1B (chromatin assembly factor 1 subunit B)
- CLVS2 (clavesin 2)
- DOK6 (docking protein 6)
- EN2 (engrailed homeobox 2)
- EPHA5 (EPH receptor A5)
- HNRNPUL1 (heterogeneous nuclear ribonucleoprotein U like 1)
- IPO5 (importin 5)
- RNF11 (ring finger protein 11)
- TMED7 (transmembrane p24 trafficking protein 7)
- TRMO (tRNA methyltransferase O)
- YOD1 (YOD1 deubiquitinase)

Weak evidence from PAR-CLIP, PMID 23592263 (16):
MRPS27 ZNF12 PEDS1-UBE2V1 LSM1 UBE2V1 PDP2 LASP1 CCND1 DDX52 NKIRAS2 PRICKLE1 VPS28 SH3PXD2A CCNT1 TERF2IP PEDS1

Weak evidence from PAR-CLIP, PMID 26701625 (2):
MYH9 NAB2

Weak evidence from PAR-CLIP, PMID 27292025 (4):
- C5orf46 (chromosome 5 open reading frame 46)
- RPL23A (ribosomal protein L23a)
- SH3TC2 (SH3 domain and tetratricopeptide repeats 2)
- TPRG1L (tumor protein p63 regulated 1 like)

microRNA: hsa-miR-6818-5p
